Reaction: FSKQ-N-(2,4-dinitrophenyl)ethylenediamine (MNXM162473) + 2-Aminobenzoyl-KLF (MNXM165749) = 2-Aminobenzoyl-KLFFSKQ-N-(2,4-dinitrophenyl)ethylenediamine (MNXM165750) + H2O (WATER)
Not balanced or not checked.
Compounds:
- FSKQ-N-(2,4-dinitrophenyl)ethylenediamine (MNXM162473; sabiorkM:25747)
- 2-Aminobenzoyl-KLF (MNXM165749; sabiorkM:26727)
- 2-Aminobenzoyl-KLFFSKQ-N-(2,4-dinitrophenyl)ethylenediamine (MNXM165750; sabiorkM:26728)
- H2O (WATER; mnx:WATER), H2O, charge 0, SMILES [H]O[H]

The same reaction in each source database:
- SABIO-RK: H2O + 2-Aminobenzoyl-KLFFSKQ-N-(2,4-dinitrophenyl)ethylenediamine = FSKQ-N-(2,4-dinitrophenyl)ethylenediamine + 2-Aminobenzoyl-KLF

Names: cruzipain
EC numbers: 3.4.22.51 (cruzipain)
Source identifiers: SABIO-RK 11598
MetaNetX MNXR130631
